A drug

## Properties
* Formula: C31H33N5O4. C2H6O3S
* Exact mass: 649.2570
* Mol weight: 649.76

## Efficacy
* Antifibrosis, Tyrosine kinase inhibitor

## Diseases
* Idiopathic pulmonary fibrosis

## Targets
* VEGFR1 (FLT1)
* VEGFR2 (KDR)
* VEGFR3 (FLT4)
* PDGFR
* FGFR1 (CD331)
* FGFR2 (CD332)
* FGFR3 (CD333)

## Pathways of the targets
* MAPK signaling pathway (hsa04010)
* VEGF signaling pathway (hsa04370)
* Pathways in cancer (hsa05200)

## Metabolism
* Enzyme: UGT
* Transporter: ABCB1

## Class
* Antineoplastic
* DG01918  Tyrosine kinase inhibitor
* Metabolizing enzyme substrate
* DG02924  UGT substrate
* Transporter substrate
* DG01665  ABCB1 substrate

The drug described above: Nintedanib esylate (USAN)
KEGG drug D10396
Also called: Nintedanib ethanesulfonate (JAN); Ofev (TN)

## Classification
* Anatomical Therapeutic Chemical (ATC) classification > L ANTINEOPLASTIC AND IMMUNOMODULATING AGENTS > L01 ANTINEOPLASTIC AGENTS > L01E PROTEIN KINASE INHIBITORS > L01EX Other protein kinase inhibitors > L01EX09 Nintedanib
* USP drug classification > Respiratory Tract/Pulmonary Agents > Pulmonary Fibrosis Agents > Nintedanib
* Therapeutic category of drugs in Japan > 3  Agents affecting metabolism > 39  Other agents affecting metabolism > 399  Miscellaneous > 3999  Others
* Drug groups > Antineoplastic > DG01918  Tyrosine kinase inhibitor > DG01374  Nintedanib
* Drug groups > Metabolizing enzyme substrate > DG02924  UGT substrate > DG01374  Nintedanib
* Drug groups > Transporter substrate > DG01665  ABCB1 substrate > DG01374  Nintedanib
* Target-based classification of drugs > Protein kinases > Receptor tyrosine kinases (RTK) > PDGFR family > PDGFR
* Target-based classification of drugs > Protein kinases > Receptor tyrosine kinases (RTK) > FGFR family > FGFR1 (CD331)
* Target-based classification of drugs > Protein kinases > Receptor tyrosine kinases (RTK) > FGFR family > FGFR2 (CD332)
* Target-based classification of drugs > Protein kinases > Receptor tyrosine kinases (RTK) > FGFR family > FGFR3 (CD333)
* Target-based classification of drugs > Protein kinases > Receptor tyrosine kinases (RTK) > VEGFR family > VEGFR1 (FLT1)
* Target-based classification of drugs > Protein kinases > Receptor tyrosine kinases (RTK) > VEGFR family > VEGFR2 (KDR)
* Target-based classification of drugs > Protein kinases > Receptor tyrosine kinases (RTK) > VEGFR family > VEGFR3 (FLT4)
* New drug approvals in the USA [br08319.html] > New molecular entities and new therapeutic biological products
* New drug approvals in Europe [br08329.html] > European public assessment reports (EPAR) authorised medicine
* New drug approvals in Japan [br08318.html] > Drugs with new active ingredients
* New drug approvals in the USA, Europe and Japan [br08328.html] > Approval dates by FDA, EMA and PMDA
* Drug metabolizing enzymes and transporters [br08309.html] > Drug metabolizing enzymes
* Drug metabolizing enzymes and transporters [br08309.html] > Drug transporters

## Comment
* Therapeutic category: 3999
* ATC code: L01EX09
* Chemical structure group: DG01374
* Product (DG01374): D10396<JP/US>

## Cross-references
* CAS: 656247-18-6
* PubChem: 172232489
